Relations between molecules in a Homo sapiens pathway from PathBank.
Pathway Commons derived these pairs by rule from the database's reactions. Any PMIDs belong to those reactions, and may not test the pair.

- alpha-lactose is consumed under control of LCT.
- alpha-lactose is used to produce D-glucopyranose, alpha-D-galactose.
- LCT controls production of alpha-D-galactose; D-glucopyranose [PMID 5774109, 6786877, 12594539].
- Found in complexes with one another: ATP1A1, ATP1A2, ATP1A3, ATP1A4, ATP1B1, ATP1B2, ATP1B3, FXYD2 [PMID 14681455, 18075585, 19542013, 21228272, 25772291, 35803952 and 1 more].

Genes (9): ATP1A1, ATP1A2, ATP1A3, ATP1A4, ATP1B1, ATP1B2, ATP1B3, FXYD2, LCT
Small molecules (3): D-glucopyranose; alpha-D-galactose; alpha-lactose

Pathway: Lactose Intolerance